USP21 (Homo sapiens): relations recorded in Comparative Toxicogenomics Database
This database curates links between chemicals and genes. Its gene-to-gene pairs are inferred by rule, often only because both genes are linked to the same chemical, so the cited papers may not show a direct effect.

USP21 is affected by 2-methylcholine [PMID 21179406]; CGP 52608 [PMID 28238834]; N(alpha)-methyl-L-tryptophan [PMID 31054353]; Resveratrol [PMID 23557933]; acrolein [PMID 32699268]; aflatoxin B1 [PMID 27153756]; all-trans-retinoic acid [PMID 33167477]; alpha-pinene [PMID 32699268]; atrazine [PMID 22378314]; benzo[a]pyrene [PMID 27901495]; bisphenol A [PMID 31601247]; butanal [PMID 26079696]; cannabidiol [PMID 31801206]; doxorubicin [PMID 29803840]; gallic acid [PMID 34408198]; ozone [PMID 32699268]; paracetamol [PMID 26690555]; tert-butyl hydroperoxide [PMID 15336504]; valproic acid [PMID 23179753, 25979313, 29154799]; volatile organic compound [PMID 32699268].
USP21 is in a complex with RORA.